MNXR154243: Acyl CoA dehydrogenase cis hexadec 9 enoyl CoA

Reaction: (E)-hexadec-2-enoyl-CoA + FADH2 = FAD + (9Z)-hexadecenoyl-CoA
Not balanced or not checked.

The same reaction in each source database:
- BiGG ACOAD23f (Acyl CoA dehydrogenase cis hexadec 9 enoyl CoA): Flavin adenine dinucleotide reduced + (E)-hexadec-2-enoyl-CoA = Flavin adenine dinucleotide oxidized + Hexadecenoyl-CoA (n-C16:1CoA)
